biotin-dependent malonate decarboxylase
Rhea reaction RHEA:58820

Enzyme classification: EC 7.2.4.4, biotin-dependent malonate decarboxylase
Equation: malonate + Na(+)(in) + H(+) = acetate + Na(+)(out) + CO2
Left side:
- malonate [malonate(2−)]: CHEBI:15792; formula C3H2O4, charge -2; SMILES O=C([O-])CC(=O)[O-]
- Na(+) [sodium(1+)] (inside): CHEBI:29101; formula Na, charge 1; SMILES [Na+]
- H(+) [hydron]: CHEBI:15378; formula H, charge 1; SMILES [H+]
Right side:
- acetate: CHEBI:30089; formula C2H3O2, charge -1; SMILES CC(=O)[O-]
- Na(+) [sodium(1+)] (outside): CHEBI:29101; formula Na, charge 1; SMILES [Na+]
- CO2 [carbon dioxide]: CHEBI:16526; formula CO2, charge 0; SMILES O=C=O
Reaction SMILES (left to right): O=C([O-])CC(=O)[O-].[Na+].[H+]>>CC(=O)[O-].[Na+].O=C=O
Status: approved, transport across a membrane, chemically balanced.
Cross-references: MetaCyc RXN-9774

Literature: PMID:11902724, PMID:12359084, PMID:1628643, PMID:18251085, PMID:9128730
